Pathway: L-arginine biosynthesis
Organism: Aliivibrio fischeri (strain ATCC 700601 / ES114) (Vibrio fischeri)

Class: Amino-acid biosynthesis

Regulator: Arginine repressor, gene argR (VF_0275), UniProt Q5E876
  Location: Cytoplasm
  Function: Regulates arginine biosynthesis genes.

Sub-pathway: L-ornithine from N(2)-acetyl-L-ornithine (linear)
Step 1 of 1: Acetylornithine deacetylase, gene argE (VF_2307), UniProt Q5E2E4, EC 3.5.1.16
  N(2)-acetyl-L-ornithine + H2O = L-ornithine + acetate [RHEA:15941]
  Cofactors: Zn(2+), Co(2+), glutathione
  Location: Cytoplasm
  Function: Catalyzes the hydrolysis of the amide bond of N(2)-acetylated L-amino acids. Cleaves the acetyl group from N-acetyl-L-ornithine to form L-ornithine, an intermediate in L-arginine biosynthesis pathway, and a branchpoint in the synthesis of polyamines.
  Evidence for the pathway: by sequence model

Sub-pathway: L-arginine from L-ornithine and carbamoyl phosphate
Step 1 of 3: Ornithine carbamoyltransferase, gene argF (VF_0407), UniProt Q5E7U4, EC 2.1.3.3
  carbamoyl phosphate + L-ornithine = L-citrulline + phosphate + H(+) [RHEA:19513]
  Location: Cytoplasm
  Evidence for the pathway: by sequence model
Step 2 of 3: Argininosuccinate synthase, gene argG (VF_2304), UniProt Q5E2E7, EC 6.3.4.5
  L-citrulline + L-aspartate + ATP = 2-(N(omega)-L-arginino)succinate + AMP + diphosphate + H(+) [RHEA:10932]
  Location: Cytoplasm
  Evidence for the pathway: by sequence model
Step 3 of 3: Bifunctional protein ArgH, gene argH (VF_2303), UniProt Q5E2E8, EC 4.3.2.1, 2.3.1.-
  2-(N(omega)-L-arginino)succinate = fumarate + L-arginine [RHEA:24020]
  Location: Cytoplasm

Sub-pathway: N(2)-acetyl-L-ornithine from L-glutamate
Step 1 of 4: Amino-acid acetyltransferase, gene argA (VF_0585), UniProt Q5E7B6, EC 2.3.1.1
  L-glutamate + acetyl-CoA = N-acetyl-L-glutamate + CoA + H(+) [RHEA:24292]
  Location: Cytoplasm
  Evidence for the pathway: by sequence model
Step 2 of 4: Acetylglutamate kinase, gene argB (VF_2305), UniProt Q5E2E6, EC 2.7.2.8
  N-acetyl-L-glutamate + ATP = N-acetyl-L-glutamyl 5-phosphate + ADP [RHEA:14629]
  Location: Cytoplasm
  Function: Catalyzes the ATP-dependent phosphorylation of N-acetyl-L-glutamate.
  Evidence for the pathway: by sequence model
Step 3 of 4: N-acetyl-gamma-glutamyl-phosphate reductase, gene argC (VF_2306), UniProt Q5E2E5, EC 1.2.1.38
  N-acetyl-L-glutamate 5-semialdehyde + phosphate + NADP(+) = N-acetyl-L-glutamyl 5-phosphate + NADPH + H(+) [RHEA:21588]
  Location: Cytoplasm
  Function: Catalyzes the NADPH-dependent reduction of N-acetyl-5-glutamyl phosphate to yield N-acetyl-L-glutamate 5-semialdehyde.
  Evidence for the pathway: by sequence model
